Left side:
- (R)-lipoate: CHEBI:83088; formula C8H13O2S2, charge -1; SMILES O=C([O-])CCCC[C@@H]1CCSS1
- ATP [ATP(4−)]: CHEBI:30616; formula C10H12N5O13P3, charge -4; SMILES Nc1ncnc2c1ncn2[C@@H]1O[C@H](COP(=O)([O-])OP(=O)([O-])OP(=O)([O-])[O-])[C@@H](O)[C@H]1O
- H(+) [hydron]: CHEBI:15378; formula H, charge 1; SMILES [H+]
Right side:
- (R)-lipoyl-5'-AMP [(R)-lipoyl-AMP(1−)]: CHEBI:83091; formula C18H25N5O8PS2, charge -1; SMILES Nc1ncnc2c1ncn2[C@@H]1O[C@H](COP(=O)([O-])OC(=O)CCCC[C@@H]2CCSS2)[C@@H](O)[C@H]1O
- diphosphate [diphosphate(3−)]: CHEBI:33019; formula HO7P2, charge -3; SMILES O=P([O-])([O-])OP(=O)([O-])O
Reaction SMILES (left to right): O=C([O-])CCCC[C@@H]1CCSS1.NC1=NC=NC2=C1N=CN2[C@@H]1O[C@H](COP(=O)([O-])OP(=O)([O-])OP(=O)([O-])[O-])[C@@H](O)[C@H]1O.[H+]>>NC1=NC=NC2=C1N=CN2[C@@H]1O[C@H](COP(=O)([O-])OC(=O)CCCC[C@@H]2CCSS2)[C@@H](O)[C@H]1O.O=P([O-])([O-])OP(=O)([O-])O
Status: approved, chemically balanced.

Literature: PMID:17570395, PMID:16141198, PMID:16043486

These participants make up RHEA:12913: (R)-lipoate + ATP + H(+) = (R)-lipoyl-5'-AMP + diphosphate
Cross-references: EcoCyc RXN-8654; MetaCyc RXN-8654; KEGG R07770
Comment: RHEA:12913 part of RHEA:49288
Specific form of: a carboxylate + ATP + H(+) = an acyl-AMP + diphosphate (RHEA:56896)
